Me1 (MGI:MGI:97043)
Organism: Mus musculus
Type: Gene Ontology causal activity model

Annotated activities:
- Me1 has malate dehydrogenase (decarboxylating) (NADP+) activity; occurs in islets of Langerhans; occurs in type B pancreatic cell [mutant phenotype: PMID 18802677]
- Me1 has malate dehydrogenase (decarboxylating) (NADP+) activity [direct assay: PMID 6838491]
- Me1 has protein binding; input Rabl2; occurs in testis [physical interaction: PMID 23055941]
Other statements:
- Me1 (located in mitochondrion) [high throughput direct assay: PMID 18614015]